RPL18: innate immunity interactions
Curated in InnateDB. Organism: Homo sapiens.

EEB physically associates with RPL18 (physical association). anti bait coimmunoprecipitation, epithelial cell, prostate gland, PMID 24457600